Possible Homo sapiens genes, matched automatically to the figure's text: IL4, IFNG, TYK2, JAK2, JAK1, STAT3, IRAK3, CCR6, AHR, ARNT, SOCS3, TAB2, TAB1, MT-CO2

Caption: AhR and JAK/STAT pathway crosstalk in immune regulation. This figure illustrates the critical interaction between the AhR and the JAK/STAT signalling pathway in modulating immune responses, particularly through tryptophan metabolism. Upon activation by cytokines such as IFN-γ, the JAK/STAT pathway induces the expression of IDO, which catalyses the conversion of tryptophan into kynurenine. Kynurenine, in turn, activates AhR, forming a feedback loop where AhR modulates the JAK/STAT pathway and influences immune function. This loop plays a fundamental role in creating an immunosuppressive environment, particularly in the context of cancer, aiding in tumor immune evasion. Additionally, Toll-Like Receptor (TLR) signalling interacts with this system by activating the JAK/STAT pathway in response to microbial products, such as pathogen-associated molecular patterns (PAMPs) and damage-associated molecular patterns (DAMPs), expressed by host cells during cellular damage or cell death, further enhancing cytokine production and immune regulation. Upon activation, the TLR initiates a cascade that activates transcription factors such as NF-κB. TLR activation can modulate AhR activity and vice versa
Paper: Addressing Immune Response Dysfunction in an Integrated Approach for Testing and Assessment for Non-Genotoxic Carcinogens in Humans: A Targeted Analysis. Annamaria Colacci, et al. Int J Mol Sci. 2025 Jul;26(13). PMC12249970, F7
Pathway figure: AhR and JAK/STAT pathway crosstalk in immune regulation
